FAM238B (Homo sapiens): relations recorded in Comparative Toxicogenomics Database

FAM238B is affected by benzo[a]pyrene [PMID 27901495]; folic acid [PMID 21867686]; propanal [PMID 26079696]; valproic acid [PMID 29154799].